UDP-α-D-glucose biosynthesis

Organism: Arabidopsis thaliana
Source: AraCyc PMN 17

Identifier: PWY-7343
Pathway class: UDP-sugar Biosynthesis
Part of: sucrose biosynthesis I (from photosynthesis)
References: PMID 4284510, 12695547

Summary:
Supporting evidence for this pathway in Arabidopsis thaliana col: This pathway is on the list of Accept-If-Predicted Pathways (AIPP) generated for the COMET project, which includes pathways that are present widely throughout the plant kingdom. The AIPP list contains pathways that are automatically accepted if they are predicted for any plant species database. However, AIPP pathways are not automatically imported into databases if they are not predicted by the Pathologic program. Summary from MetaCyc: D-glucose is an extremely abundant monosaccharide that is used as an energy source in most organisms, from bacteria to humans. In humans D-glucose is the key source of energy, through aerobic respiration, but other organisms can also metabolize glucose by anaerobic respiration and fermentation. D-Glucose is also used as a precursor for the synthesis of several important substances, such as cellulose and chitin. Many organisms store glucose as an energy and carbon reserve in the form of polymers such as starch and glycogen. In addition, D-glucose is often added onto certain proteins and lipids through glycosylation, which is often critical for their functioning. The form of D-glucose used in biosynthesis is the activated sugar-nucleotide form, and usually the UDP-derived form UDP-α-D-glucose. This common activated form of glucose participates in a variety of enzymatic reactions in the cell, including the synthesis of many polysaccharaides (such as glycogen, starch, laminarin and cellulose), disaccharides (such as sucrose and α,α-trehalose) and a very large number of β-glucosides. It is also the starting molecule for the synthesis of many modified sugars that participate in the synthesis of surface polysaccharides such as the O-antigens of Gram-negative bacteria and the S-layer of Gram-positive bacteria (see superpathway of UDP-glucose-derived O-antigen building blocks biosynthesis). UDP-α-D-glucose can be converted by the enzyme EC 5.1.3.2 into UDP-α-D-galactose, which is a precursor for many polysaccharides on its own. It has been suggested that UDP-D-glucose can also act as an extracellular signaling molecule [PMID 12695547].

Reaction steps:
1. D-glucopyranose 6-phosphate <=> α-D-glucopyranose 1-phosphate (EC 5.4.2.2; PHOSPHOGLUCMUT-RXN)
   enzyme: phosphoglucomutase, encoded by PGM (AT5G51820)
   enzyme: phosphoglucomutase (alpha-D-glucose-1,6-bisphosphate-dependent), encoded by AT5G17530, AT1G23190, AT1G70820, AT1G70730
2. α-D-glucopyranose 1-phosphate + UTP + H+ <=> UDP-α-D-glucose + pyrophosphate (EC 2.7.7.64, 2.7.7.9; GLUC1PURIDYLTRANS-RXN)
   enzyme: UTP:glucose-1-phosphate uridylyltransferase, encoded by AT5G52560; evidence: PMID 16757173, 19509290. Note: USP is a UDP-sugar pyrophosphorylase with a broad substrate specificity [PMID 16757173, 17341835]. Therefore it is likely to participate in several related nucleotide sugar salvage pathways. It may also contribute to the de novo biosynthesis of UDP-GlcA via the UDP-α-D-glucuronate biosynthesis (from myo-inositol) pathway [PMID 16757173]. In one study, it was shown to have a preference for α-D-glucuronate 1-phosphate in the forward direction and UDP-α-D-glucuronate in the reverse direction in vitro. The enzyme also had a strict preference for UTP as a nucleotide donor and required Mn2+ or Mg2+ but did not function with Ca2+ [PMID 16757173]. There is some disagreement about whether the enzyme acts on β-L-arabinose 1-phosphate and α-D-xylose 1-phosphate at physiologically relevant levels [PMID 16757173, 17341835]. There was also no direct characterization of the ability of USP to act on α-D-galacturonate 1-phosphate (GalA-1-P), however, if purified recombinant USP is added to a reaction mixture containing the products of GalAK, including GalA-1-P, then UDP-α-D-galacturonate is formed [PMID 19509290]. Expression analysis indicates that USP transcripts are present in Arabidopsis seedlings, rosettes, and inflorescences and UDP-glucuronate pyrophosphorylase activity can also be detected in these organs and tissues although it cannot be conclusively attributed to USP [PMID 16757173].
   enzyme: ADP:glucose-1-phosphate adenylyltransferase, encoded by AT5G18200; evidence: PMID 16519510
   enzyme: glucose-1-phosphate uridylyltransferase, encoded by AT2G35020; evidence: PMID 20557289. Note: UDP-N-acetylglucosamine (UDP-GlcNAc) is an essential precursor for glycoprotein and glycolipid biosynthesis in plants and it can also serve as a regulatory modification on signaling proteins. This enzyme, GlcNAc1pUT2, is capable of synthesizing UDP-N-acetyl-α-D-glucosamine (UDP-GlcNAc) from UTP and N-acetyl-α-D-glucosamine 1-phosphate in vitro [PMID 20557289]. It can also catalyze the reverse reaction using UDP-GlcNAc and the less common 4-epimer, UDP-N-acetyl-D-galactosamine (UDP-GalNAc) [PMID 20557289]. In addition, unlike the related protein GlcNAc1pUT1, this enzyme can also act on α-D-glucopyranose 1-phosphate.
   enzyme: UTP-monosaccharide-1-phosphate uridylyltransferase, encoded by AT3G56040, AT5G17310

Genes (11): PGM, AT5G17530, PGM3, AT1G70820, PGM2, USP, AT5G18200, GlcNAc1pUT2, UGP3, UGP2, UGP1
